Pathway: L-methionine biosynthesis via de novo pathway
Organism: Pseudoalteromonas translucida (strain TAC 125)

Class: Amino-acid biosynthesis

Sub-pathway: O-succinyl-L-homoserine from L-homoserine
Step 1 of 1: Homoserine O-succinyltransferase, gene metAS (PSHAa2224), UniProt Q3IHM8, EC 2.3.1.46
  L-homoserine + succinyl-CoA = O-succinyl-L-homoserine + CoA [RHEA:22008] PMID:28581482
  Location: Cytoplasm
  Evidence for the pathway: by sequence model
